2-heptyl-1-hydroxyquinolin-4(1H)-one methyltransferase
KEGG ortholog K24667
Symbol: htm
EC: 2.1.1.374

[Functional classification]
* KEGG Orthology (KO) > Not Included in Pathway or Brite > Unclassified: metabolism > Enzymes with EC numbers
* Enzymes > 2. Transferases > 2.1  Transferring one-carbon groups > 2.1.1  Methyltransferases > 2.1.1.374  2-heptyl-1-hydroxyquinolin-4(1H)-one methyltransferase

[Genes in model organisms]
* Mycobacterium tuberculosis H37Rv: Rv0560c

[Cross-references]
* COG: COG0500 COG2890

[References]
* Sartor P et al. Modification of the Pseudomonas aeruginosa toxin 2-heptyl-1-hydroxyquinolin-4(1H)-one and other secondary metabolites by  methyltransferases from mycobacteria. FEBS J 288:2360-2376 (2021) doi:10.1111/febs.15595
